Pathway figure: Anaplastic lymphoma kinase inhibition in metastatic non-small cell lung cancer: clinical impact of alectinib.
Paper: Anaplastic lymphoma kinase inhibition in metastatic non-small cell lung cancer: clinical impact of alectinib. Ittai B Muller, et al. Onco Targets Ther. 2017;10:4535-4541. PMC5602476, F1

Caption: EML4–ALK pathways and the mechanism of resistance to crizotinib.Notes: (A) Crizotinib binds to the ALK-TKI domain of the EML4–ALK fusion protein and inhibits downstream signaling of canonical oncogenic pathways such as the PI3K pathway and RAS pathway. (B) Acquired resistance to crizotinib occurs after crizotinib treatment due to mutations in ALK. In addition, amplification of C-KIT and/or increased EGFR signaling can cause progression, independent of EML4–ALK. Cells remain ALK driven, and alectinib successfully improves PFS by inhibiting several ALK mutations that cause crizotinib resistance.Abbreviations: EML4–ALK, echinoderm microtubule-associated protein-like–anaplastic lymphoma kinase; ALK, anaplastic lymphoma kinase; TKI, tyrosine kinase inhibitor; PI3K, phosphoinositide 3-kinase; RAS, rat sarcoma protein; C-KIT, proto-oncogene C-KIT; EGFR, epidermal growth factor receptor; PFS, progression-free survival; mTOR, mechanistic target of rapamycin; Mek, mitogen-activated protein kinase; Erk, extracellular signal-regulated kinase.
